The core feedback loop
Molecular genetic analysis of circadian timekeeping in Drosophila. Paul E. Hardin. Adv Genet. ;74:141-173. PMC4108082, F1

The core feedback loop. All gene, regulatory element, and protein names are as defined in the text. Double line, nuclear envelope; sinusoidal line, mRNA rhythm; solid arrows, steps in the pathway; blocked line, repression; dashed line, step employing protein activity; P, phosphorylation. See text for detailed description.

Text mining of the figure suggests these Drosophila melanogaster genes: sgg, tim, per, Clk, cyc
